Organism: Candida albicans SC5314
Source: YEASTRACT+
Targets: 2 genes: 0 with DNA binding evidence, 2 with expression evidence, 0 with both
Sign: positive means that the factor raises the gene's expression

Northern blot - wt vs TF mutant (indirect evidence; PMID 12581357). Strain SC5314. Condition: YPD growth, 37.C. Genes negatively regulated (2):
ECE1, HWP1

Regulon: SSN6 regulon
Systematic name: C3_07020W_A
Product: transcription regulator
